IgG1 - Ig kappa immunoglobulin complex, constant regions
Organism: Homo sapiens
Complex Portal accession: CPX-6929
Also called: IgG antibody complex
Assembly: Heterotetramer

Membrane-bound or secreted glycoprotein produced by B lymphocytes. In the recognition phase of humoral immunity, the membrane-bound immunoglobulins serve as receptors which, upon binding of a specific antigen, trigger the clonal expansion and differentiation of B lymphocytes into immunoglobulin-secreting plasma cells. Secreted immunoglobulins (also known as antibodies) mediate the effector phase of humoral immunity, which results in the elimination of bound antigens. IgG occurs predominantly in secreted form and is responsible for longlasting humoral immunity.

Properties: Immunoglobulins consist of two heavy (H) and two light (L) chain subunits. All subunits both contain extracellular constant and variable domains; the variable domains are omitted from this entry as they are unique to each B cell. The antigen binding site is formed by three regions of sequence variability (the complementarity determining regions, or CDRs) of one heavy chain pairing with the three CDRs of its associated light chain. The variable domains are assembled by a process called V-(D)-J rearrangement and can then be subjected to somatic hypermutations which, after exposure to antigen and selection, allow affinity maturation for a particular antigen. Thus, each immunoglobulin has two antigen binding sites with remarkable affinity for a specific antigen.

Gene Ontology: plasma membrane (GO:0005886); adaptive immune response (GO:0002250); antigen binding (GO:0003823); immunoglobulin receptor binding (GO:0034987); IgG immunoglobulin complex (GO:0071735); B cell receptor signaling pathway (GO:0050853); extracellular space (GO:0005615)

Components:
- IGKC (Immunoglobulin kappa constant, UniProt P01834), 2 copies
- IGHG1 (Immunoglobulin heavy constant gamma 1, UniProt P01857), 2 copies

Reactome: R-HSA-182629
PDB structures: 1HZH
Evidence: physical interaction evidence used in manual assertion (ECO:0000353); intact:EBI-7491650
References: PMID 20176268, PMID 11183784, PMID 11498595